NDD-713
Type: synthetic organic

Targets:
1. β1-adrenoceptor [ADRB1] (antagonist, selective; pKi 7.8-8.5; human; PMID 28400472)
2. β1-adrenoceptor [Adrb1] (antagonist; pKd 8.1; rat; PMID 28400472)
3. β2-adrenoceptor [ADRB2] (antagonist; pKi 5.1; human; PMID 28400472)
4. β2-adrenoceptor [Adrb2] (antagonist; pKi 4.7; rat; PMID 28400472)
5. β3-adrenoceptor [ADRB3] (antagonist; pKi 5.5; human; PMID 28400472)